Disease: Mitochondrial DNA depletion syndrome
KEGG disease H00469
Category: Inherited metabolic disorder, Mitochondrial disease

Mitochondrial DNA depletion syndromes (MDSs) are a group of heterogeneous autosomal recessive disorders associated with a severe reduction in mitochondrial DNA in the affected tissues. The manifestations vary from tissue-specific mtDNA depletion to wide-spread multisystemic disorders. Some genes are known to underlie this group of disorders, and many disease genes are still unidentified. However, the disease mechanisms seem to be intimately associated with mtDNA replication and nucleotide pool regulation.

Genes
(MTDPS1) TYMP (thymidine phosphorylase)
(MTDPS2) TK2 (thymidine kinase 2)
(MTDPS3) DGUOK (deoxyguanosine kinase)
(MTDPS4A/4B) POLG (DNA polymerase gamma, catalytic subunit)
(MTDPS5) SUCLA2 (succinate-CoA ligase ADP-forming subunit beta)
(MTDPS6) MPV17 (mitochondrial inner membrane protein MPV17)
(MTDPS7) TWNK (twinkle mtDNA helicase)
(MTDPS8A/8B) RRM2B (ribonucleotide reductase regulatory TP53 inducible subunit M2B)
(MTDPS9) SUCLG1 (succinate-CoA ligase GDP/ADP-forming subunit alpha)
(MTDPS10) AGK (acylglycerol kinase)
(MTDPS11) MGME1 (mitochondrial genome maintenance exonuclease 1)
(MTDPS12A/12B) SLC25A4 (solute carrier family 25 member 4)
(MTDPS13) FBXL4 (F-box and leucine rich repeat protein 4)
(MTDPS14A/14B) OPA1 (OPA1 mitochondrial dynamin like GTPase)
(MTDPS15) TFAM (transcription factor A, mitochondrial)
(MTDPS16/16B) POLG2 (DNA polymerase gamma 2, accessory subunit)
(MTDPS17) MRM2 (mitochondrial rRNA methyltransferase 2)
(MTDPS18) SLC25A21 (solute carrier family 25 member 21)
(MTDPS19) SLC25A10 (solute carrier family 25 member 10)
(MTDPS20) LIG3 (DNA ligase 3)
(MTDPS21) GUK1 (guanylate kinase 1)

Pathways
Nucleotide metabolism (hsa01232)
Base excision repair (hsa03410)
Mitophagy - animal (hsa04137)

Networks
Base excision repair (nt06504)
Mitophagy (nt06536)

Parent group
Mitochondrial disease

Subgroups
Alpers syndrome
MNGIE syndrome
Sengers syndrome (MTDPS10)

Classification
Human diseases in ICD-11 classification > 05 Endocrine, nutritional or metabolic diseases > Metabolic disorders > Inborn errors of metabolism > 5C53  Inborn errors of energy metabolism
Pathway-based classification of diseases > Replication, repair and transcription > nt06504  Base excision repair
Pathway-based classification of diseases > Cellular processes > nt06536  Mitophagy

Comment
MNGIE type: MTDPS1, MTDPS4B, MTDPS8B, MTDPS20
Myopathic type: MTDPS2, MTDPS11
Hepatocerebral type: MTDPS3, MTDPS6, MTDPS7, MTDPS15
Encephalomyopathic: MTDPS5, MTDPS8A, MTDPS9, MTDPS12A, MTDP13
Alpers type: MTDPS4A
Cardiomyopathic type: MTDPS12B
Hepatic type: MTDPS16
Neuroophthalmic type: MTDPS16B

Cross-references
ICD-11: 5C53.20
MeSH: C538344 C535523 C538280 C580473
OMIM: 609560 251880 612073 256810 271245 245400 212350 615084 617184 615418 615471 621481 616896 617156 618528 619425 618567 618811 618972 621071

References
Suomalainen A and Isohanni P. Mitochondrial DNA depletion syndromes--many genes, common mechanisms. Neuromuscul Disord 20:429-37 (2010) doi:10.1016/j.nmd.2010.03.017
Saito K et al. Pyruvate therapy for mitochondrial DNA depletion syndrome. Biochim Biophys Acta 1820:632-6 (2012) doi:10.1016/j.bbagen.2011.08.006
Nishino I et al. Thymidine phosphorylase gene mutations in MNGIE, a human mitochondrial disorder. Science 283:689-92 (1999) PMID:9924029 [MTDPS1]
Saada A et al. Mutant mitochondrial thymidine kinase in mitochondrial DNA depletion myopathy. Nat Genet 29:342-4 (2001) PMID:11687801 [MTDPS2]
Mandel H et al. The deoxyguanosine kinase gene is mutated in individuals with depleted hepatocerebral mitochondrial DNA. Nat Genet 29:337-41 (2001) PMID:11687800 [MTDPS3]
Naviaux RK and Nguyen KV. POLG mutations associated with Alpers' syndrome and mitochondrial DNA depletion. Ann Neurol 55:706-12 (2004) PMID:15122711 [MTDPS4A]
Van Goethem G et al. Novel POLG mutations in progressive external ophthalmoplegia mimicking mitochondrial neurogastrointestinal encephalomyopathy. Eur J Hum Genet 11:547-9 (2003) PMID:12825077 [MTDPS4B]
Elpeleg O et al. Deficiency of the ADP-forming succinyl-CoA synthase activity is associated with encephalomyopathy and mitochondrial DNA depletion. Am J Hum Genet 76:1081-6 (2005) PMID:15877282 [MTDPS5]
Spinazzola A et al. MPV17 encodes an inner mitochondrial membrane protein and is mutated in infantile hepatic mitochondrial DNA depletion. Nat Genet 38:570-5 (2006) PMID:16582910 [MTDPS6]
Nikali K et al. Infantile onset spinocerebellar ataxia is caused by recessive mutations in mitochondrial proteins Twinkle and Twinky. Hum Mol Genet 14:2981-90 (2005) PMID:16135556 [MTDPS7]
Bourdon A et al. Mutation of RRM2B, encoding p53-controlled ribonucleotide reductase (p53R2), causes severe mitochondrial DNA depletion. Nat Genet 39:776-80 (2007) PMID:17486094 [MTDPS8A]
Shaibani A et al. Mitochondrial neurogastrointestinal encephalopathy due to mutations in RRM2B. Arch Neurol 66:1028-32 (2009) PMID:19667227 [MTDPS8B]
Ostergaard E et al. Deficiency of the alpha subunit of succinate-coenzyme A ligase causes fatal infantile lactic acidosis with mitochondrial DNA depletion. Am J Hum Genet 81:383-7 (2007) PMID:17668387 [MTDPS9]
Mayr JA et al. Lack of the mitochondrial protein acylglycerol kinase causes Sengers syndrome. Am J Hum Genet 90:314-20 (2012) PMID:22284826 [MTDPS10]
Kornblum C et al. Loss-of-function mutations in MGME1 impair mtDNA replication and cause multisystemic mitochondrial disease. Nat Genet 45:214-9 (2013) PMID:23313956 [MTDPS11]
Thompson K et al. Recurrent De Novo Dominant Mutations in SLC25A4 Cause Severe Early-Onset Mitochondrial Disease and Loss of Mitochondrial DNA Copy Number. Am J Hum Genet 99:860-876 (2016) PMID:27693233 [MTDPS12A]
Palmieri L et al. Complete loss-of-function of the heart/muscle-specific adenine nucleotide translocator is associated with mitochondrial myopathy and cardiomyopathy. Hum Mol Genet 14:3079-88 (2005) PMID:16155110 [MTDPS12B]
Bonnen PE et al. Mutations in FBXL4 cause mitochondrial encephalopathy and a disorder of mitochondrial DNA maintenance. Am J Hum Genet 93:471-81 (2013) PMID:23993193 [MTDPS13]
Di Nottia M et al. Severe mitochondrial encephalomyopathy caused by de novo variants in OPA1 gene. Front Genet 15:1437959 (2024) PMID:39233737 [MTDPS14A]
Spiegel R et al. Fatal infantile mitochondrial encephalomyopathy, hypertrophic cardiomyopathy and optic atrophy associated with a homozygous OPA1 mutation. J Med Genet 53:127-31 (2016) PMID:26561570 [MTDPS14B]
Stiles AR et al. Mutations in TFAM, encoding mitochondrial transcription factor A, cause neonatal liver failure associated with mtDNA depletion. Mol Genet Metab 119:91-9 (2016) PMID:27448789 [MTDPS15]
Hoff KE et al. Characterization of the human homozygous R182W POLG2 mutation in mitochondrial DNA depletion syndrome. PLoS One 13:e0203198 (2018) PMID:30157269 [MTDPS16]
Dosekova P et al. Whole exome sequencing identifies a homozygous POLG2 missense variant in an adult patient presenting with optic atrophy, movement disorders, premature ovarian  failure and mitochondrial DNA depletion. Eur J Med Genet 63:103821 (2020) PMID:31778857 [MTDPS16B]
Garone C et al. Defective mitochondrial rRNA methyltransferase MRM2 causes MELAS-like clinical syndrome. Hum Mol Genet 26:4257-4266 (2017) PMID:28973171 [MTDPS17]
Boczonadi V et al. Mitochondrial oxodicarboxylate carrier deficiency is associated with mitochondrial DNA depletion and spinal muscular atrophy-like disease. Genet Med 20:1224-1235 (2018) PMID:29517768 [MTDPS18]
Punzi G et al. SLC25A10 biallelic mutations in intractable epileptic encephalopathy with complex I deficiency. Hum Mol Genet 27:499-504 (2018) PMID:29211846 [MTDPS19]
Bonora E et al. Biallelic variants in LIG3 cause a novel mitochondrial neurogastrointestinal encephalomyopathy. Brain 144:1451-1466 (2021) PMID:33855352 [MTDPS20]
Hidalgo-Gutierrez A et al. Guanylate Kinase 1 Deficiency: A Novel and Potentially Treatable Mitochondrial DNA Depletion/Deletions Disease. Ann Neurol 96:1209-1224 (2024) PMID:39230499 [MTDPS21]
